chlorinated phenols degradation

Source: MetaCyc pathway diagram

Processes:
1. H+ + O2 + NADPH + 3-chlorophenol => H2O + NADP+ + 4-chlorocatechol
   catalysed by: phenol 2-monooxygenase
2. O2 + H+ + NADPH + 4-chlorophenol => 4-chlorocatechol + NADP+ + H2O
   catalysed by: phenol 2-monooxygenase; TfdB; 2,4-dichlorophenol 6-monooxygenase II
3. 2-chlorophenol + O2 + H+ + NADPH => NADP+ + H2O + 3-chlorocatechol
   catalysed by: phenol 2-monooxygenase
4. O2 + 3-chlorophenol + H+ + NADPH => 3-chlorocatechol + H2O + NADP+
   catalysed by: phenol 2-monooxygenase

Identifier: PWY-6197
